Pathway: L-lysine biosynthesis via DAP pathway
Organism: Neisseria meningitidis serogroup C / serotype 2a (strain ATCC 700532 / DSM 15464 / FAM18)

Class: Amino-acid biosynthesis

Sub-pathway: (S)-tetrahydrodipicolinate from L-aspartate
Step 3 of 4: 4-hydroxy-tetrahydrodipicolinate synthase, gene dapA (NMC0907), UniProt A1KTJ9, EC 4.3.3.7
  L-aspartate 4-semialdehyde + pyruvate = (2S,4S)-4-hydroxy-2,3,4,5-tetrahydrodipicolinate + H2O + H(+) [RHEA:34171]
  Location: Cytoplasm
  Evidence for the pathway: by sequence model
Step 4 of 4: 4-hydroxy-tetrahydrodipicolinate reductase, gene dapB (NMC0195), UniProt A1KRN3, EC 1.17.1.8
  (S)-2,3,4,5-tetrahydrodipicolinate + NAD(+) + H2O = (2S,4S)-4-hydroxy-2,3,4,5-tetrahydrodipicolinate + NADH + H(+) [RHEA:35323]
  (S)-2,3,4,5-tetrahydrodipicolinate + NADP(+) + H2O = (2S,4S)-4-hydroxy-2,3,4,5-tetrahydrodipicolinate + NADPH + H(+) [RHEA:35331]
  Location: Cytoplasm
  Evidence for the pathway: by sequence model

Sub-pathway: LL-2,6-diaminopimelate from (S)-tetrahydrodipicolinate (succinylase route)
Step 1 of 3: 2,3,4,5-tetrahydropyridine-2,6-dicarboxylate N-succinyltransferase, gene dapD (NMC1835), UniProt A1KVU9, EC 2.3.1.117
  (S)-2,3,4,5-tetrahydrodipicolinate + succinyl-CoA + H2O = (S)-2-succinylamino-6-oxoheptanedioate + CoA [RHEA:17325]
  Location: Cytoplasm
  Evidence for the pathway: by sequence model
Step 3 of 3: Succinyl-diaminopimelate desuccinylase, gene dapE (NMC1459), UniProt A1KUW7, EC 3.5.1.18
  N-succinyl-(2S,6S)-2,6-diaminopimelate + H2O = (2S,6S)-2,6-diaminopimelate + succinate [RHEA:22608]
  Cofactors: Zn(2+), Co(2+)
  Evidence for the pathway: by sequence model
